Pathway: D-tagatose 6-phosphate degradation
Organism: Streptococcus pyogenes serotype M3 (strain SSI-1)

Class: Carbohydrate metabolism

Sub-pathway: D-glyceraldehyde 3-phosphate and glycerone phosphate from D-tagatose 6-phosphate
Step 1 of 2: Tagatose-6-phosphate kinase, gene lacC (SPs1655), UniProt P0DC13, EC 2.7.1.144
  D-tagatofuranose 6-phosphate + ATP = D-tagatofuranose 1,6-bisphosphate + ADP + H(+) [RHEA:12420]
  Evidence for the pathway: by sequence model
Step 2 of 2: Tagatose 1,6-diphosphate aldolase 1, gene lacD1 (SPs0385), UniProt P0DC15, EC 4.1.2.40
  D-tagatofuranose 1,6-bisphosphate = D-glyceraldehyde 3-phosphate + dihydroxyacetone phosphate [RHEA:22948]
Step 2 of 2: Tagatose 1,6-diphosphate aldolase 2, gene lacD2 (SPs1654), UniProt P0DC17, EC 4.1.2.40
  D-tagatofuranose 1,6-bisphosphate = D-glyceraldehyde 3-phosphate + dihydroxyacetone phosphate [RHEA:22948]
